MNXR137254: Phenylalanyl-tRNA synthetase beta chain

Reaction: diphosphate (MNXM11) [side 1] + AMP (MNXM728294) [side 1] + L-Phenylalanyl-tRNA(Phe) (MNXM741197) [side 1] = ATP (MNXM3) [side 2] + L-phenylalanine (MNXM741664) [side 1] + a tRNAPhe (MNXM90753) [side 1]
Not balanced or not checked. Transport between compartments.

The same reaction in each source database:
- ModelSEED rxn12973 (Phenylalanyl-tRNA synthetase beta chain; FRS1): ATP [inside] + L-Phenylalanine [outside] + tRNA(Phe) [outside] = PPi [outside] + AMP [outside] + H+ [outside] + L-Phenylalanyl-tRNA(Phe) [outside]
